Complex: SNARE complex (Unc13a, Snap25, Stx1a, Stx1b, Syt1, Vamp2)
Organism: Rattus norvegicus
Source: CORUM 5.0

Subunits:
- Snap25
- Stx1a
- Stx1b
- Syt1
- Unc13a
- Vamp2